D-Apiose (cpd01056) in ModelSEED biochemistry

formula C5H10O5, charge 0, mass 150.0; SMILES O=C[C@H](O)C(O)(CO)CO; InChIKey AVGPOAXYRRIZMM-BYPYZUCNSA-N

Synonyms: 3-C-Hydroxymethyltetrose; aldehydo-D-apiose; Apiose; D-Api; apiose

KEGG C01488; MetaCyc CPD-22556; ChEBI 16689

Formed in:
- NAD + D-Apiitol <=> NADH + H+ + D-Apiose (rxn11570, EC 1.1.1.114)
- D-Apiose [outside] <=> D-Apiose [inside] (rxn29374)
- H+ [outside] + D-Apiose [outside] <=> H+ [inside] + D-Apiose [inside] (rxn29544)
- H2O [inside] + ATP [inside] + D-Apiose [outside] => ADP [inside] + Phosphate [inside] + H+ [inside] + D-Apiose [inside] (rxn29743)
Consumed in:
- NADH + 3 H+ + D-Apiose => H2O + NAD + D-Apiitol (rxn02553, EC 1.1.1.114)
- D-Apiose <=> apulose (rxn54196)
- D-Apiose <=> D-apiofuranose (rxn54206)